An enzyme

Name of this enzyme: Deleted entry
EC 3.6.4.11
Class: Hydrolases > Acting on acid anhydrides > Acting on acid anhydrides to facilitate cellular and subcellular movement

Comment:
  Deleted entry: nucleoplasmin ATPase. The activity has been shown not to take place.

History:
  EC 3.6.4.11 created 2000, deleted 2018
